# manganese oxidase
EC 1.16.3.3
Class: Oxidoreductases > Oxidizing metal ions > With oxygen as acceptor
Systematic name: manganese(II):oxygen oxidoreductase
Also called: mnxG (gene name); mofA (gene name); moxA (gene name); cotA (gene name)

Reaction
  4 Mn2+ + 2 O2 + 4 H2O = 4 MnIVO2 + 8 H+ (overall reaction)
  (1a) 4 Mn2+ + O2 + 4 H+ = 4 Mn3+ + 2 H2O
  (1b) 4 Mn3+ + O2 + 6 H2O = 4 MnIVO2 + 12 H+

Reactions in KEGG
  4 Manganese(2+) + 2 Oxygen + 4 H2O <=> 4 Mn(IV)O2 + 8 H+ (R11880)
  4 Manganese(2+) + Oxygen + 4 H+ <=> 4 Manganese(3+) + 2 H2O (R11881)
  4 Manganese(3+) + Oxygen + 6 H2O <=> 4 Mn(IV)O2 + 12 H+ (R11882)

Substrates
  Mn2+; O2; H2O; H+; Mn3+

Products
  MnIVO2; H+; Mn3+; H2O

Comment
  The enzyme, which belongs to the multicopper oxidase family, is found in many bacterial strains. It oxidizes soluble manganese(II) to insoluble manganese(IV) oxides. Since the enzyme is localized to the outer surface of the cell, its activity usually results in encrustation of the cells by the oxides. The physiological function of bacterial manganese(II) oxidation remains unclear.

Orthologs
  manganese oxidase (mcoA, K22350)
  manganese oxidase (mnxG, K22349)
  spore coat protein A, manganese oxidase (cotA, K06324)
  manganese oxidase (moxA, K22348)

History
  EC 1.16.3.3 created 2017

References
  Corstjens PLAM et al. Identification and molecular analysis of the Leptothrix discophora SS-1 mofA gene, a gene putatively encoding a manganese-oxidizing protein with copper domains. Geomicrobiol J 14:91-108 (1997)
  Francis CA et al. Localization of Mn(II)-oxidizing activity and the putative multicopper oxidase, MnxG, to the exosporium of the marine Bacillus sp. strain SG-1. Arch Microbiol 178:450-6 (2002) PMID:12420165
  Ridge JP et al. A multicopper oxidase is essential for manganese oxidation and laccase-like activity in Pedomicrobium sp. ACM 3067. Environ Microbiol 9:944-53 (2007) PMID:17359266
  Geszvain K et al. Elimination of manganese(II,III) oxidation in Pseudomonas putida GB-1 by a double knockout of two putative multicopper oxidase genes. Appl Environ Microbiol 79:357-66 (2013) PMID:23124227
  Su J et al. CotA, a multicopper oxidase from Bacillus pumilus WH4, exhibits manganese-oxidase activity. PLoS One 8:e60573 (2013) PMID:23577125
